FGF2-mediated cAMP/PKA/CREB signaling pathway contribution to the dendritic and synaptic plasticity of salidroside after focal cerebral ischemia/reperfusion injury
Fibroblast growth factor 2 contributes to the effect of salidroside on dendritic and synaptic plasticity after cerebral ischemia/reperfusion injury. Sisi Li, et al. Aging (Albany NY). 2020 Jun 15;12(11):10951-10968. PMC7346066, F11

Diagram of the FGF2-mediated cAMP/PKA/CREB signaling pathway contribution to the dendritic and synaptic plasticity of salidroside after focal cerebral ischemia/reperfusion injury.

Automatic matches of the figure's words to Mus musculus gene names (unchecked): oh, ac, Fgf2
